flavan-3-ol:NADP+ oxidoreductase
KEGG reaction R06541

## Equation
(-)-Epiafzelechin + 2 NADP+ <=> Pelargonidin + 2 NADPH + H+

## Compounds
- NADPH (C00005, C21H30N7O17P3)
- NADP+ (C00006, C21H29N7O17P3)
- H+ (C00080, H)
- Pelargonidin (C05904, C15H11O5)
- (-)-Epiafzelechin (C12128, C15H14O5)

## Substrate-product pairs
- NADPH / NADP+ (RC00001)
- Pelargonidin / (-)-Epiafzelechin (RC01553)

## Pathways
- Flavonoid biosynthesis (map00941)
- Biosynthesis of secondary metabolites (map01110)

## Enzymes
- anthocyanidin reductase [(2R,3R)-flavan-3-ol-forming] (EC 1.3.1.77)

## Orthologs
- anthocyanidin reductase (ANR, K08695): Arabidopsis BAN

## Comment
- anthocyanidin reductase
- BANYULS
